MNXR182201: zeta-carotene desaturase

Reaction: 7,7',9,9'-tetra-cis-lycopene (MNXM1094326) + 2 phylloquinol (MNXM1364297) = 2 phylloquinone (MNXM1364296) + 9,9'-di-cis-zeta-carotene (MNXM2796)
Mass and charge balanced.
Compounds:
- 7,7',9,9'-tetra-cis-lycopene (MNXM1094326; chebi:62466), C40H56, charge 0, SMILES CC(C)=CCC/C(C)=C/C=C\C(C)=C/C=C/C(C)=C/C=C/C=C(C)/C=C/C=C(C)\C=C/C=C(\C)CCC=C(C)C
- phylloquinol (MNXM1364297; chebi:28433), C31H48O2, charge 0, SMILES CC1=C(C/C=C(\C)CCC[C@H](C)CCC[C@H](C)CCCC(C)C)C(O)=C2C=CC=CC2=C1O
- phylloquinone (MNXM1364296; chebi:18067), C31H46O2, charge 0, SMILES CC1=C(C/C=C(\C)CCC[C@H](C)CCC[C@H](C)CCCC(C)C)C(=O)C2=C(C=CC=C2)C1=O
- 9,9'-di-cis-zeta-carotene (MNXM2796; chebi:48716), C40H60, charge 0, SMILES CC(C)=CCC/C(C)=C/CC/C(C)=C\C=C\C(C)=C\C=C\C=C(C)\C=C\C=C(\C)CC/C=C(\C)CCC=C(C)C
EC numbers: 1.3.5.6 (9,9'-di-cis-zeta-carotene desaturase)

The same reaction in each source database:
- ModelSEED rxn37128 (zeta-carotene desaturase; 9,9'-dicis-zeta-carotene desaturase; 9,9'-dicis-zeta-corotene:quinone oxidoreductase; RXN-12242.c.metaexp.2-METHYL-3-PHYTYL-14-NAPHTHOQUINONE_CPD-12831; ZDS): 2 Vitamin K1 + 9,9'-Di-cis-zeta-carotene = 2 Phytonadiol + 7,9,7',9'-Tetra-cis-lycopene
